A drug

Properties
- Formula: C22H30N2O5S2
- Exact mass: 466.1596
- Mol weight: 466.62

Efficacy
- Antihypertensive, Angiotensin-converting enzyme inhibitor

Targets
- ACE (CD143)

Pathways of the targets
- Renin-angiotensin system (hsa04614)

Class
- Cardiovascular agent
- DG01925  Renin-angiotensin system inhibitor
- DG01501  Angiotensin-converting enzyme inhibitor
- DG03231  Antihypertensive
- DG01501  Angiotensin-converting enzyme inhibitor

The drug described above: Spirapril (INN)
KEGG drug D08529

Classification
- Anatomical Therapeutic Chemical (ATC) classification > C CARDIOVASCULAR SYSTEM > C09 AGENTS ACTING ON THE RENIN-ANGIOTENSIN SYSTEM > C09A ACE INHIBITORS, PLAIN > C09AA ACE inhibitors, plain > C09AA11 Spirapril
- Drug groups > Cardiovascular agent > DG01925  Renin-angiotensin system inhibitor > DG01501  Angiotensin-converting enzyme inhibitor > DG00342  Spirapril
- Drug groups > Cardiovascular agent > DG03231  Antihypertensive > DG01501  Angiotensin-converting enzyme inhibitor > DG00342  Spirapril
- Target-based classification of drugs > Peptidases and inhibitors > Metallo peptidases > Family M2 > ACE (CD143)

Comment
- ATC code: C09AA11
- Chemical structure group: DG00342

Cross-references
- CAS: 83647-97-6
- PubChem: 96025214
- LigandBox: D08529
- NIKKAJI: J33.109K
